EC 2.3.1.178: diaminobutyrate acetyltransferase

Reaction catalysed:
- L-2,4-diaminobutanoate + acetyl-CoA = (2S)-4-acetamido-2-aminobutanoate + CoA + H(+)
Other names: 2,4-diaminobutanoate acetyltransferase; DABA acetyltransferase; DAB acetyltransferase; DABAcT; diaminobutyric acid acetyltransferase; L-2,4-diaminobutanoate acetyltransferase; L-2,4-diaminobutyrate acetyltransferase
Comments:
- Ornithine, lysine, aspartate, and alpha-, beta- and gamma-aminobutanoate cannot act as substrates.
- However, acetyl-CoA can be replaced by propanoyl-CoA, although the reaction proceeds more slowly.
- Forms part of the ectoine biosynthesis pathway.
Class: Transferases (EC 2.-.-.-) > Acyltransferases (EC 2.3.-.-) > Transferring groups other than amino-acyl groups (EC 2.3.1.-)
Rhea reactions: L-2,4-diaminobutanoate + acetyl-CoA = (2S)-4-acetamido-2-aminobutanoate + CoA + H(+) (RHEA:16901)
Pathways recorded on its proteins:
- Amine and polyamine biosynthesis; ectoine biosynthesis; L-ectoine from L-aspartate 4-semialdehyde (18)

Swiss-Prot proteins (18 in 18 organisms):
- Bordetella bronchiseptica (strain ATCC BAA-588 / NCTC 13252 / RB50) (Alcaligenes bronchisepticus): ectA (Q7WHI7)
- Bordetella parapertussis (strain 12822 / ATCC BAA-587 / NCTC 13253): ectA (Q7W980)
- Chromohalobacter israelensis (strain ATCC BAA-138 / DSM 3043 / CIP 106854 / NCIMB 13768 / 1H11) (Chromohalobacter salexigens): ectA (Q9ZEU8)
- Halalkalibacterium halodurans (strain ATCC BAA-125 / DSM 18197 / FERM 7344 / JCM 9153 / C-125) (Bacillus halodurans): ectA (Q9KED3)
- Halomonas elongata (strain ATCC 33173 / DSM 2581 / NBRC 15536 / NCIMB 2198 / 1H9): ectA (O52249)
- Marinococcus halophilus: ectA (O06059)
- Methylotuvimicrobium alcaliphilum (strain DSM 19304 / NCIMB 14124 / VKM B-2133 / 20Z) (Methylomicrobium alcaliphilum): ectA (Q4JQJ5)
- Nocardia farcinica (strain IFM 10152): ectA (Q5YW78)
- Oceanobacillus iheyensis (strain DSM 14371 / CIP 107618 / JCM 11309 / KCTC 3954 / HTE831): ectA (Q8ESU9)
- Shouchella clausii (strain KSM-K16) (Alkalihalobacillus clausii): ectA (Q5WL79)
- Sporosarcina pasteurii (Bacillus pasteurii): ectA (Q9AP35)
- Streptomyces anulatus (Streptomyces chrysomallus): ectA (Q6QUZ0)
- Streptomyces avermitilis (strain ATCC 31267 / DSM 46492 / JCM 5070 / NBRC 14893 / NCIMB 12804 / NRRL 8165 / MA-4680): ectA (Q829L3)
- Streptomyces coelicolor (strain ATCC BAA-471 / A3(2) / M145): ectA (Q93RW2)
- Vibrio cholerae serotype O1 (strain ATCC 39315 / El Tor Inaba N16961): ectA (Q9KLC1)
- Vibrio parahaemolyticus serotype O3:K6 (strain RIMD 2210633): ectA (Q87NZ6)
- Virgibacillus pantothenticus: ectA (Q6PR33)
- Wolinella succinogenes (strain ATCC 29543 / DSM 1740 / CCUG 13145 / JCM 31913 / LMG 7466 / NCTC 11488 / FDC 602W) (Vibrio succinogenes): ectA (Q7M9K3)
